A compound

Properties
  Formula: C10H18O
  Exact mass: 154.1358
  Mol weight: 154.25

Classification
  Lipids > PR  Prenol lipids > PR01 Isoprenoids > PR0102 C10 isoprenoids (monoterpenes) > PR010209 Menthane monoterpenoids
  Phytochemical compounds > Terpenoids > Monoterpenoids (C10) > Cyclic monoterpenes

This compound is (+)-Menthone.
KEGG compound C11390

Cross-references
  CAS: 3391-87-5
  PubChem: 13564
  ChEBI: 31
  KNApSAcK: C00010903
  PDB-CCD: LWE[PDBj]
  NIKKAJI: J205.485J
